Curated chemical-gene interactions, Comparative Toxicogenomics Database
Organism: Homo sapiens

The compound results in decreased activity of protein:
- ACHE (PMID 10975133)
- APEH (PMID 15888665)
- BCHE (PMID 12190811)
- ESR1 (PMID 22562034)
- LCAT (PMID 4847537)
- PNPLA6 (PMID 9268605)

The compound results in decreased expression of protein:
- GNLY, GZMA, PRF1 (PMID 16002202)
- GZMB, GZMK (PMID 18063463)

The compound results in decreased expression of mRNA:
- GNLY, GZMA, PRF1 (PMID 16002202)

The compound binds to protein:
- ALB (PMID 15525694)
- TF (PMID 18930948)

The compound results in increased activity of protein:
- CASP3 (PMID 17681413)
- NFE2L2 (PMID 20143881)

The compound metabolite results in decreased activity of protein:
- ACHE (PMID 30625376)

The compound results in increased phosphorylation of protein:
- ACHE (PMID 18423506)

The compound results in increased secretion of protein alternative form:
- APP (PMID 11526466)

Interactions in context:
- asoxime chloride inhibits the reaction [the compound results in decreased activity of ACHE protein] (PMID 8783813)
- [Carbaryl co-treated with the compound] results in decreased activity of ACHE protein (PMID 4859365)
- [crotoxyphos co-treated with the compound] results in decreased activity of ACHE protein (PMID 4859365)
- the compound promotes the reaction [Chlorpromazine results in decreased activity of ACHE protein] (PMID 4859365)
- [the compound results in increased phosphorylation of ACHE protein] inhibits the reaction [thioflavin T binds to ACHE protein] (PMID 18423506)
- HLo 7 inhibits the reaction [the compound results in decreased activity of ACHE protein] (PMID 8783813)
- [malaoxon co-treated with the compound] results in decreased activity of ACHE protein (PMID 4859365)
- [Malathion co-treated with the compound] results in decreased activity of ACHE protein (PMID 4859365)
- [Mevinphos co-treated with the compound] results in decreased activity of ACHE protein (PMID 4859365)
- Obidoxime Chloride inhibits the reaction [the compound results in decreased activity of ACHE protein] (PMID 8783813)
- [Paraoxon co-treated with the compound] results in decreased activity of ACHE protein (PMID 4859365)
- [Parathion co-treated with the compound] results in decreased activity of ACHE protein (PMID 4859365)
- [Phosphamidon co-treated with the compound] results in decreased activity of ACHE protein (PMID 4859365)
- [Physostigmine co-treated with the compound] results in decreased activity of ACHE protein (PMID 4859365)
- pralidoxime inhibits the reaction [the compound results in decreased activity of ACHE protein] (PMID 1494302, 18070496, 8783813)
- Tiapamil Hydrochloride inhibits the reaction [the compound results in decreased activity of ACHE protein] (PMID 16036766, 16193528)
- [Trichlorfon co-treated with the compound] results in decreased activity of ACHE protein (PMID 4859365)
- the compound promotes the reaction [Metribolone results in increased activity of AR protein] (PMID 17219378)
- the compound binds to and results in decreased activity of BCHE protein (PMID 20229498)
- [the compound results in decreased activity of BCHE protein] which results in increased susceptibility to Succinylcholine (PMID 12190811)
- pralidoxime inhibits the reaction [the compound results in decreased activity of BCHE protein] (PMID 423703)
- Tiapamil Hydrochloride inhibits the reaction [the compound results in decreased activity of BCHE protein] (PMID 16036766, 16193528)
- benzoylcarbonyl-aspartyl-glutamyl-valyl-aspartyl-fluoromethyl ketone inhibits the reaction [the compound results in increased activity of CASP3 protein] (PMID 17681413)
- the compound inhibits the reaction [Acetylcholine affects the activity of [CHRNA4 protein binds to CHRNB2 protein]] (PMID 15733544)
- DLG2 gene SNP affects the susceptibility to the compound (PMID 25622337)
- the compound inhibits the reaction [[LCAT protein results in increased metabolism of Lecithins] which results in increased chemical synthesis of Cholesterol Esters] (PMID 4847537)
- XAB2 gene SNP affects the susceptibility to the compound (PMID 22102698)

Effects on cell and tissue processes:
- the compound results in increased cellular response to DNA damage stimulus, in Spleen, Lymphocytes, Cell Line (PMID 19591892)
- the compound results in increased negative regulation of mitotic cell cycle, in Lung, Cell Line, Tumor (PMID 29893964)
- the compound results in increased positive regulation of apoptotic process, in Lung, Cell Line, Tumor (PMID 29893964)
- butachlor promotes the reaction [the compound results in increased positive regulation of cell death], in Blood, Leukocytes, Mononuclear (PMID 29893964)
- the compound promotes the reaction [butachlor results in increased positive regulation of cell death], in Blood, Leukocytes, Mononuclear (PMID 29893964)
- the compound results in increased positive regulation of cell death, in Blood, Leukocytes, Mononuclear (PMID 29893964)
- the compound results in increased positive regulation of cell death, in Trophoblasts, Cells, Cultured (PMID 40434365)
- the compound results in increased positive regulation of reactive oxygen species biosynthetic process, in Lung, Cell Line, Tumor (PMID 29893964)
- [the compound results in increased positive regulation of reactive oxygen species biosynthetic process] which results in increased abundance of Reactive Oxygen Species, in Lung, Cell Line, Tumor (PMID 29893964)

Compound: Dichlorvos (MeSH D004006)
